# RAP2.12 regulon

Organism: Arabidopsis thaliana
Source: ATRM (Arabidopsis Transcriptional Regulatory Map)

Activated targets (1):
- ADH1 (AT1G77120), alcohol dehydrogenase 1: PMID 18441225

Regulator gene: AT1G53910, uncharacterized protein
